monoethylglycinexylidide amidohydrolase
KEGG reaction R08295

[Equation]
Monoethylglycinexylidide + H2O <=> 2,6-Dimethylaniline + N-Ethylglycine

[Compounds]
H2O (C00001, H2O)
2,6-Dimethylaniline (C11004, C8H11N)
N-Ethylglycine (C11735, C4H9NO2)
Monoethylglycinexylidide (C16561, C12H18N2O)

[Substrate-product pairs]
N-Ethylglycine / Monoethylglycinexylidide (RC00090)
2,6-Dimethylaniline / Monoethylglycinexylidide (RC00416)

[Pathways]
Drug metabolism - cytochrome P450 (map00982)

[Enzymes]
carboxylesterase (EC 3.1.1.1)

[Comment]
carboxylesterases (ec 3.1.1.1) also have some amidohydrolase activities
